Type: protein
Organism: Homo sapiens

Targets:
- [this protein] up-regulates the quantity of 3-phosphonato-D-glyceroyl phosphate(4-) (small molecule) by chemical modification. PMID 11724794
- [this protein] down-regulates the quantity of D-glyceraldehyde 3-phosphate(2-) (small molecule) by chemical modification. PMID 11724794

Regulator: GAPDHS
Identifier: O14556
Protein name: Glyceraldehyde-3-phosphate dehydrogenase, testis-specific